COQ6 (Homo sapiens): relations recorded in Comparative Toxicogenomics Database

COQ6 is affected by (-)-epigallocatechin 3-gallate [PMID 31195006]; CH-223191 [PMID 28655636]; N(alpha)-methyl-L-tryptophan [PMID 31054353]; butan-1-ol [PMID 29432896]; carbonyl cyanide p-trifluoromethoxyphenylhydrazone [PMID 21308897]; cisplatin [PMID 27392435]; doxorubicin [PMID 29803840]; hydrogen peroxide [PMID 21308897]; methyl methanesulfonate [PMID 23649840]; paracetamol [PMID 29067470]; phenobarbital [PMID 19159669].